Relations of Homo sapiens ZNF318 in Comparative Toxicogenomics Database, through Pathway Commons
Pathway Commons computed the links between genes from records about chemicals. Many just mean that two genes share a chemical or a treatment in the cited papers.

ZNF318 has its state changed by AQP7 [PMID 11972053, 32406909]; AQP9 [PMID 11972053, 19341753, 32406909]; AS3MT [PMID 28537708, 32406909]; CTSL [PMID 23968587, 32406909]; GSTO1 [PMID 16930657, 32406909]; OGA; PNP [PMID 12928150, 19248796, 32406909]; SLCO1B1 [PMID 16479312, 32406909].
ZNF318 is affected by Delta(9)-tetrahydrocannabinol [PMID 29691375]; FR900359 [PMID 37730182]; arsenite(3-) [PMID 32406909]; benzo[a]pyrene [PMID 27901495]; butan-1-ol [PMID 29432896]; butanal [PMID 26079696]; cadmium atom [PMID 35301059]; caffeine [PMID 35688186]; copper(II) sulfate [PMID 19549813]; coumarin [PMID 35688186]; cyclosporin A [PMID 25562108]; deguelin [PMID 33512557]; dicrotophos [PMID 28302478]; enzyme inhibitor [PMID 23301498]; leflunomide [PMID 28988120]; quercetin [PMID 35688186]; temozolomide [PMID 31758290]; urethane [PMID 28818685]; valproic acid [PMID 25979313]; vorinostat [PMID 27188386].
ZNF318 is in a complex with G3BP1.